OptFlux repository model iBif452: Fructose and Mantose/Exchange
Organism: an organism that the file does not name
1 reaction.

Boundary reactions, boundary, both ways: D-Fructose_C6H12O6.